# Glycopyrronium bromide and indacaterol maleate
KEGG drug D10505
Also called: Ultibro (TN)

Properties:
* Component: Glycopyrronium bromide, Indacaterol maleate

Efficacy:
* Bronchodilator

Diseases:
* Chronic obstructive pulmonary disease

Metabolism:
* Enzyme: CYP3A4
* Transporter: ABCB1

Interactions:
* Drug interaction

Class:
* Metabolizing enzyme substrate
* DG01633  CYP3A/CYP3A4 substrate
* DG02913  CYP3A4 substrate
* Transporter substrate
* DG01665  ABCB1 substrate

Classification:
* Anatomical Therapeutic Chemical (ATC) classification > R RESPIRATORY SYSTEM > R03 DRUGS FOR OBSTRUCTIVE AIRWAY DISEASES > R03A ADRENERGICS, INHALANTS > R03AL Adrenergics in combination with anticholinergics incl. triple combinations with corticosteroids > R03AL04 Indacaterol and glycopyrronium bromide
* USP drug classification > Respiratory Tract/Pulmonary Agents > Bronchodilator Combinations > Glycopyrrolate/ Indacaterol
* Therapeutic category of drugs in Japan > 2  Agents affecting individual organs > 22  Respiratory organ agents > 225  Bronchodilators > 2259  Others
* Drug groups > Metabolizing enzyme substrate > DG01633  CYP3A/CYP3A4 substrate > DG02913  CYP3A4 substrate
* Drug groups > Transporter substrate > DG01665  ABCB1 substrate
* New drug approvals in Europe [br08329.html] > European public assessment reports (EPAR) authorised medicine
* Drug metabolizing enzymes and transporters [br08309.html] > Drug metabolizing enzymes
* Drug metabolizing enzymes and transporters [br08309.html] > Drug transporters

Comment:
* Indacaterol is metabolized by CYP3A4 and P-gp.
* Therapeutic category: 2259
* ATC code: R03AL04
* Product: D10505<JP>

Cross-references:
* PubChem: 172232598
* ChEBI: 90962
* » Japanese version   » Back
